Reconstruction and Validation of a Genome-Scale Metabolic Model for the Filamentous Fungus Neurospora crassa Using FARM
Reconstruction and Validation of a Genome-Scale Metabolic Model for the Filamentous Fungus Neurospora crassa Using FARM. Jonathan M. Dreyfuss, et al. PLoS Comput Biol. 2013 Jul;9(7):e1003126. PMC3730674, Figure 10

(A) The nitrogen assimilation pathway contains two alternate routes that convert α-ketoglutarate into the essential metabolite L-glutamine (red). (A1) The en(am)-2 mutant is viable, because α-ketoglutarate can be aminated to L-glutamate via am. (A2) The am mutant is viable, because α-ketoglutarate and L-glutamine can be converted to 2 L-glutamate via en(am)-2. (A3) The double mutant am:en(am)-2 is lethal when ammonium is the nitrogen source because both routes to L-glutamine are blocked, but (A4) can be rescued when the media is supplemented with L-glutamate (A4). (B) The only two routes for the synthesis of the essential metabolite L-proline are through arginine degradation and proline biosynthesis. (B1) The pro-3 mutant is blocked in proline biosynthesis, but can obtain L-proline through arginine degradation. (B2) The ota mutant is blocked in arginine degradation, but can obtain L-proline through proline biosynthesis. (B3) The double mutant pro-3:ota is blocked in both routes, but can be rescued when the nutrient media is supplemented with L-proline (B4). (C) There are only two biosynthetic routes to the essential metabolite uridine-5′-phosphate. (C1) The pyr-1 mutant can still obtain uridine-5′-phosphate from extracellular uracil, and the uc-5 mutant can obtain uridine-5′-phosphate from (S)-dihydroorotate (C2), but the pyr-1:uc-5 double mutant is blocked in both routes (C3). However, it can be rescued when the nutrient media is supplemented with uridine through its conversion to uridine-5′-phosphate in the pyrimidine salvage pathways (C4). Side compounds not shown.

Automatic matches of the figure's words to Homo sapiens gene names (unchecked): CACNA1E, ATM, GPR162, BHLHE22, BTG4, C1S, C2, C1QC, C3, C1QB, C1R, C1QA, BHLHE23
